Organism: Brucella suis (strain ATCC 23445 / NCTC 10510)

Sub-pathway: UMP from uracil
Step 1 of 1: Uracil phosphoribosyltransferase, gene upp (BSUIS_B1062), UniProt A9WW75, EC 2.4.2.9
  UMP + diphosphate = 5-phospho-alpha-D-ribose 1-diphosphate + uracil [RHEA:13017]
  Cofactors: Mg(2+)
  Regulation: Allosterically activated by GTP.
  Evidence for the pathway: by sequence model

Pathway: UMP biosynthesis via salvage pathway (pyrimidine metabolism) in Brucella suis (strain ATCC 23445 / NCTC 10510).
